Pathway figure: Effective treatment methods to overcome therapeutic resistance
Paper: Antioxidative Stress: Inhibiting Reactive Oxygen Species Production as a Cause of Radioresistance and Chemoresistance. Yanchi Chen, et al. Oxid Med Cell Longev. 2021;2021:6620306. PMC7884184, Figure 4

Caption: Effective treatment methods to overcome therapeutic resistance. PI3K-AKT and Keap1-Nrf2 signalling pathways are activated after radio- or chemotherapy for ROS production. The downstream antioxidant elements of these two pathways facilitate cancers with radio- and chemoresistance by resisting the cytotoxicity of high ROS. Halofuginone, trigonelline, delicaflavone, and perifosine are potential inhibitors of the PI3K-AKT or Keap1-Nrf2 pathway to reduce resistance and meet the need of radiosensition and chemosensition.
